RHEA:24844: 1,3-alpha-isomaltosidase

Enzyme classification: EC 3.2.1.204, 1,3-alpha-isomaltosidase
Equation: cyclobis-(1->3)-alpha-D-isomaltosyl + 2 H2O = 2 isomaltose
Left side:
- cyclobis-(1->3)-alpha-D-isomaltosyl [cyclobis-(1→6)-α-nigerosyl]: CHEBI:136822; formula C24H40O20, charge 0; SMILES OC[C@H]1O[C@@H]2OC[C@H]3O[C@H](O[C@@H]4[C@@H](O)[C@@H](OC[C@H]5O[C@H](O[C@H]([C@H]2O)[C@@H]1O)[C@H](O)[C@@H](O)[C@@H]5O)O[C@H](CO)[C@H]4O)[C@H](O)[C@@H](O)[C@@H]3O
- 2 x H2O [water]: CHEBI:15377; formula H2O, charge 0; SMILES O
Right side:
- 2 x isomaltose: CHEBI:28189; formula C12H22O11, charge 0; SMILES OC[C@H]1O[C@H](OC[C@H]2OC(O)[C@H](O)[C@@H](O)[C@@H]2O)[C@H](O)[C@@H](O)[C@@H]1O
Reaction SMILES (left to right): OC[C@H]1O[C@@H]2OC[C@H]3O[C@H](O[C@@H]4[C@@H](O)[C@@H](OC[C@H]5O[C@H](O[C@H]([C@H]2O)[C@@H]1O)[C@H](O)[C@@H](O)[C@@H]5O)O[C@H](CO)[C@H]4O)[C@H](O)[C@@H](O)[C@@H]3O.[H]O[H].[H]O[H]>>OC[C@H]1O[C@H](OC[C@H]2OC(O)[C@H](O)[C@@H](O)[C@@H]2O)[C@H](O)[C@@H](O)[C@@H]1O.OC[C@H]1O[C@H](OC[C@H]2OC(O)[C@H](O)[C@@H](O)[C@@H]2O)[C@H](O)[C@@H](O)[C@@H]1O
Status: approved, chemically balanced.
Cross-references: MetaCyc RXN-18150; KEGG R11788
Comment: Multi-step reaction: RHEA:52744 and RHEA:52748

Enzymes curated in Swiss-Prot (1 proteins, 1 organisms):
- Kribbella flavida (strain DSM 17836 / JCM 10339 / NBRC 14399): Kfla_1895, 1,3-alpha-isomaltosidase (D2PPM7; experimental; PMID:27302067)

Literature: PMID:27302067, PMID:15063208
